Pathway figure: Pan-Cancer Analysis Reveals the Functional Importance of Protein Lysine Modification in Cancer Development.
Paper: Pan-Cancer Analysis Reveals the Functional Importance of Protein Lysine Modification in Cancer Development. Li Chen, et al. Front Genet. 2018;9:254. PMC6056651, Figure 7
Possible Homo sapiens genes, matched automatically to the figure's text: EOMES, ZBTB7B, ZFPM2, CDCP1, USP21, SLC47A2, WIZ, KLHL29, EHMT2, SLC22A2, IL33, GATA3, CAMKMT, SETD2, FOXN2, IL4R, ZNF200, ZNF644, FOSB, INTS11, SYMPK, RUNX3, PAX5, ETS1, DAB2IP, MSL3, ARID4A, CFDP1, ANGPT2, RUNX2, LDB2, RBBP6, SSU72, SIN3B, PHF12, ARID4B, WDR33, PAPOLG, PCDH8, RUNX1, CYP2C9, EYA1, SMUG1, PAX2, CR2, TNFRSF8, KLHDC10, SUPT6H, SON, KDM2A, RBM34, ADPRHL1, SQSTM1, EXOSC2, FXYD2, ASH2L, PKNOX1, HOXB1, HHAT, IBTK, MAFF, IGF2BP2, SLC30A8, PARN, PAXIP1, PABPC4, PABPC1L, STRBP, DHX30, CDKAL1, SMAD6, CTCF, CHD8, PBX1, KMT2C, E2F6, KMT2D, DDIT3, EIF4B, PAIP1, ATF4, NFE2L2, EIF2AK2, DCSTAMP, ATF6, EIF2AK4, EIF2AK1, KMT2A, NOL11, INO80C, LAS1L, EXOSC9, DDX3X, WDR18, ATF5, NFATC1, EGR3, ATF7, SH2D3C, EIF4E3, PABPC5, PAN3, BACC1, HAND2, MGA, PHF20, JDP2, PLEKHG4, COG5, ANO10, ANK3, MTRR, COG6, GOLGA2, PTPRA, RILP, AMN, MMAB, TCN1, MMACHC, ACSS3, CUBN, GLYCTK, ACYP1, ACOT12, CYP4A22, SPTBN2, OSBPL1A, SPTB, MMAA, ETNPPL, MTR, GOLGB1, ARHGEF11, ALDH1L2, MTHFR, MTHFD2L, MTHFS, COG3, NFASC, ATXN10, ADHFE1, ALDH7A1, ACSM5, ANK1, POLQ, CARNS1, SMOX, AOC2, NRCAM

Caption: (A) Enrichment Map showing the annotated pathways in the whole network. Nodes represent a specific pathway, and edges connect pathways with common genes. (B) The RWR analysis result for 7 types of lysine modifications. The identified driver proteins were taken as initial seeds in the RWR process. The predicted targets were labeled in green, the known cancer driver genes were labeled with red circles, and enriched pathways were labeled with a colored shading.
